1-hexanoyl-2-heptanoyl-sn-glycero-3-phosphocholine (cpd37820) in ModelSEED biochemistry

formula C21H42NO8P, charge 0; SMILES CCCCCCC(=O)O[C@H](COC(=O)CCCCC)COP(=O)([O-])OCC[N+](C)(C)C; InChIKey FKCJGWFCANEGLV-LJQANCHMSA-N

Synonyms: (2R)-2-(heptanoyloxy)-3-(hexanoyloxy)propyl 2-(trimethylazaniumyl)ethyl phosphate; PC(6:0/7:0); phosphatidylcholine (6:0/7:0)

ChEBI 138197

Formed in:
- 1,2-dihexanoyl-sn-glycero-3-phosphocholine + 1,2-diheptanoyl-sn-glycero-3-phosphocholine <=> 1-hexanoyl-2-heptanoyl-sn-glycero-3-phosphocholine + 1-heptanoyl-2-hexanoyl-sn-glycero-3-phosphocholine (rxn53711)
- 1,2-diheptanoyl-sn-glycero-3-phosphocholine + 1,2-dihexanoyl-sn-glycero-3-phosphoethanolamine <=> 1-hexanoyl-2-heptanoyl-sn-glycero-3-phosphocholine + 1-heptanoyl-2-hexanoyl-sn-glycero-3-phosphoethanolamine (rxn53713)
- 1,2-dihexanoyl-sn-glycero-3-phosphoethanolamine + 2-heptanoyl-sn-glycero-3-phosphocholine <=> 1-hexanoyl-2-heptanoyl-sn-glycero-3-phosphocholine + hexanoyl-sn-glycero-3-phosphoethanolamine (rxn53719)